microRNA: hsa-miR-130b-3p
Species: Homo sapiens
Database: miRTarBase
Content: experimentally tested microRNA to target interactions; genes are those of the organism named

Repressed targets with strong evidence (35):
- CSF1 (colony stimulating factor 1): ELISA, Luciferase reporter assay, qRT-PCR; PMID 22005523
- MST1 (macrophage stimulating 1): Luciferase reporter assay; PMID 26241672
- ITGB1 (integrin subunit beta 1): Luciferase reporter assay, qRT-PCR, Western blot; PMID 24498407
- ERBB2 (erb-b2 receptor tyrosine kinase 2): Luciferase reporter assay; PMID 26316103
- IGF1 (insulin like growth factor 1): ELISA, Luciferase reporter assay, Microarray, pSILAC, Western blot (site GUUGUAUAGAUCCAGUUGCACUA, GAAUUGUUUCCUUAUUUGCACUU); PMID 26953888
- PPARA (peroxisome proliferator activated receptor alpha): qRT-PCR, Western blot; Luciferase reporter assay (site UUGCACU, AUCCUCA); PMID 26475357, 27364335
- ZEB1 (zinc finger E-box binding homeobox 1): ChIP-seq, Luciferase reporter assay, qRT-PCR, Western blot (site AAAAUGUGAGAACUUCUGCACUACAAAA); PMID 22847613
- CCDC6 (coiled-coil domain containing 6): Luciferase reporter assay; PMID 26835423
- ZBTB4 (zinc finger and BTB domain containing 4): Luciferase reporter assay; PMID 24220575
- PPARGC1A (PPARG coactivator 1 alpha): Luciferase reporter assay, qRT-PCR, Western blot (site AAGCAGUGUUUCUACUUGCACUA, AAGCAGUGUUUCUACUCUGACUA); PMID 23868745
- SMAD4 (SMAD family member 4): Luciferase reporter assay; PMID 24220575
- SNAI3 (snail family transcriptional repressor 3): Luciferase reporter assay, qRT-PCR, Western blot; PMID 26837280
- CCNA2 (cyclin A2): Luciferase reporter assay; PMID 24681352
- EDN1 (endothelin 1): PAR-CLIP, luciferasereporterassay, qrt-pcr; PMID 33314303
- IRF1 (interferon regulatory factor 1): Luciferase reporter assay, qRT-PCR (site CUGCACUAA, UUGCACUA); PMID 25617495
- PPARG (peroxisome proliferator activated receptor gamma): GFP reporter assay, qRT-PCR, Western blot (site UGCUGUGAAGUUCAAUGCACUG, UUCCCUUCUUCCAGUUGCACUA); Luciferase reporter assay, qRT-PCR, Western blot (site GAUUGCACUA); GFP reporter assay, qRT-PCR, Western blot, Luciferase reporter assay; PMID 21135128, 27746169, 27364335, 26475357
- BMPR2 (bone morphogenetic protein receptor type 2): Luciferase reporter assay, Western blotting, Immunofluorescence, qRT-PCR; PMID 33283886
- PDGFRA (platelet derived growth factor receptor alpha): Luciferase reporter assay, Microarray, qRT-PCR; PMID 22995917
- PTEN (phosphatase and tensin homolog): Luciferase reporter assay; Luciferase reporter assay (site UGGUUCACAUCCUACCCCUUUGCACUU, UGGAACUGUACGAUCCCCUAACGUGAC); Luciferase reporter assay (site UUGCACU); Luciferase reporter assay, westernblotting, qrt-pcr (site AUUAUAAUGGGCUUUUGCACUG); Luciferase reporter assay (site UCACAUCCUACCCCUUUGCACUU); PMID 24220575, 26837847, 25637514, 0, 35371347
- DLL1 (delta like canonical Notch ligand 1): Luciferase reporter assay, qRT-PCR, Western blot (site GCUGGUUGUUCCCAUUGCACUA, GCUGGUUGUUCCCAUUGAGUUA); Luciferase reporter assay, Western blotting (site UCCGUGACGUCGCCGUUGCACUA); PMID 28163094, 34976140
- FMR1 (fragile X messenger ribonucleoprotein 1): Luciferase reporter assay, qRT-PCR, Western blot (site UUUGUUUUUGUUUUGUUGCACUG, AUUUUUAUUAAAAAGUUGCACUU); PMID 24021279
- UVRAG (UV radiation resistance associated): Luciferase reporter assay (site uuuaaaugaaagaaaauugaguugcacuuauugacca, uuuaaaugaaagaaaauugaguauugacca); PMID 22228303
- PAX9 (paired box 9): Luciferase reporter assay, Western blotting, qRT-PCR; PMID 34183777
- SAV1 (salvador family WW domain containing protein 1): Luciferase reporter assay; PMID 26241672
- RUNX3 (RUNX family transcription factor 3): qRT-PCR, Western blot (site UGGGUGGAAACUGCUUUGCACUA); PMID 20176475
- CMPK1 (cytidine/uridine monophosphate kinase 1): Western blot; Western blot, luciferasereporterassay, qrt-pcr (site UUAAAAAGAUUUAAAAAUCA); PMID 28414100, 33816278
- NKD2 (NKD inhibitor of Wnt signaling pathway 2): Luciferase reporter assay (site aaggcgcagugcuagaaagaga, aaggccgagugcuacgacugaa); PMID 26902120
- STAT3 (signal transducer and activator of transcription 3): Luciferase reporter assay, qRT-PCR, Western blot; PMID 24040078
- MMP2 (matrix metallopeptidase 2): qRT-PCR, Luciferase reporter assay, Western blot (site UAGCAGUUUGCUUUGUAUGCACUU); PMID 25154741
- SP1 (Sp1 transcription factor): Luciferase reporter assay, Western blotting, Immunohistochemistry (IHC), Immunofluorescence, qRT-PCR, ELISA; PMID 33300069
- DICER1 (dicer 1, ribonuclease III): Luciferase reporter assay (site UAGCACAGAUAAGCAUUGCACUU, UUAAUUUUUUUUUUUUUGCACUG); PMID 23392577
- CYP2C9 (cytochrome P450 family 2 subfamily C member 9): Luciferase reporter assay, qRT-PCR, Western blot (site ATACTCTGTAACAGTTGCATTG); PMID 25802328
- CYLD (CYLD lysine 63 deubiquitinase): Luciferase reporter assay, qRT-PCR, Western blot (site 5'UUAAUAAGAAGCAUUUUGCACUC3'); PMID 26711782
- TP53INP1 (tumor protein p53 inducible nuclear protein 1): Luciferase reporter assay, Western blot (site UUUUUUUCUCAACUAAUUGUGUACUGC, CUGUUCUUUGUAAUUGGGUUGUGGUGCAUUUUGCACUA); PMID 18974142
- KMT2C (lysine methyltransferase 2C): Luciferase reporter assay, Western blotting, Immunoprecipitaion (IP), qRT-PCR, In situ hybridization, Immunocytochemistry (ICC) (site CUAAGGGAUAAUAACUUGCACUA); PMID 32660626

Tested and not found to be a functional target (2):
- SCD (stearoyl-CoA desaturase): qRT-PCR, Western blot; PMID 26475357
- UCP1 (uncoupling protein 1): qRT-PCR, Western blot; PMID 26475357

Weak evidence from CLASH, PMID 23622248 (7):
CASP2, CD164, CLIC4, CNOT1, MAN1A2, PGRMC1, RGMB

Weak evidence from HITS-CLIP, PMID 19536157 (15):
RNF125, KLRD1, MED8, CHERP, FKTN, MOCS2, IGF2R, KBTBD6, RFXAP, TMTC1, IFNLR1, FAM114A1, C3orf18, CDCA4, DTX4

Weak evidence from HITS-CLIP, PMID 21572407 (1):
THAP6

Weak evidence from HITS-CLIP, PMID 23313552 (5):
BTG1, CEMIP2, PRPF4, RUNDC1, ZNF529

Weak evidence from HITS-CLIP, PMID 23824327 (66):
- ACP6 (acid phosphatase 6, lysophosphatidic)
- ADM2 (adrenomedullin 2)
- AGO3 (argonaute RISC catalytic component 3)
- ANKRD9 (ankyrin repeat domain 9)
- ARL17B (ARF like GTPase 17B)
- ATF7IP (activating transcription factor 7 interacting protein)
- BMERB1 (bMERB domain containing 1)
- C4orf36 (chromosome 4 open reading frame 36)
- CCR6 (C-C motif chemokine receptor 6)
- CDK4 (cyclin dependent kinase 4)
- CINP (cyclin dependent kinase 2 interacting protein)
- CYB5D1 (cytochrome b5 domain containing 1)
- CYP20A1 (cytochrome P450 family 20 subfamily A member 1)
- DUSP18 (dual specificity phosphatase 18)
- F2RL1 (F2R like trypsin receptor 1)
- FAM120AOS (family with sequence similarity 120 member A opposite strand)
- FAM217B (family with sequence similarity 217 member B)
- FIG4 (FIG4 phosphoinositide 5-phosphatase)
- FLYWCH2 (FLYWCH family member 2)
- GP2 (glycoprotein 2)
- GPR82 (G protein-coupled receptor 82)
- IL23R (interleukin 23 receptor)
- KDELR1 (KDEL endoplasmic reticulum protein retention receptor 1)
- LILRA2 (leukocyte immunoglobulin like receptor A2)
- MASTL (microtubule associated serine/threonine kinase like)
- MED18 (mediator complex subunit 18)
- MYH11 (myosin heavy chain 11)
- NAA50 (N-alpha-acetyltransferase 50, NatE catalytic subunit)
- NARS1 (asparaginyl-tRNA synthetase 1)
- NF2 (NF2, moesin-ezrin-radixin like (MERLIN) tumor suppressor)
- NFE2L1 (NFE2 like bZIP transcription factor 1)
- NIP7 (nucleolar pre-rRNA processing protein NIP7)
- NKAP (NFKB activating protein)
- NOM1 (nucleolar protein with MIF4G domain 1)
- ODF4 (outer dense fiber of sperm tails 4)
- OMD (osteomodulin)
- PDP2 (pyruvate dehydrogenase phosphatase catalytic subunit 2)
- PIGG (phosphatidylinositol glycan anchor biosynthesis class G (EMM blood group))
- PLA2G12A (phospholipase A2 group XIIA)
- PLEKHS1 (pleckstrin homology domain containing S1)
- POLR2D (RNA polymerase II subunit D)
- PRR23A (proline rich 23A)
- PSMB5 (proteasome 20S subunit beta 5)
- PTGR2 (prostaglandin reductase 2)
- RAB11FIP1 (RAB11 family interacting protein 1)
- RBM23 (RNA binding motif protein 23)
- RBM27 (RNA binding motif protein 27)
- RFC2 (replication factor C subunit 2)
- ROMO1 (reactive oxygen species modulator 1)
- RPS15A (ribosomal protein S15a)
- S1PR2 (sphingosine-1-phosphate receptor 2)
- SF3A1 (splicing factor 3a subunit 1)
- SLC31A1 (solute carrier family 31 member 1)
- SLC35E2B (solute carrier family 35 member E2B)
- SLC35E3 (solute carrier family 35 member E3)
- SLC38A9 (solute carrier family 38 member 9)
- SMTNL2 (smoothelin like 2)
- SNTB2 (syntrophin beta 2)
- SSTR2 (somatostatin receptor 2)
- TASL (TLR adaptor interacting with endolysosomal SLC15A4)
- TERF2 (telomeric repeat binding factor 2)
- TMCO1 (transmembrane and coiled-coil domains 1)
- USP32 (ubiquitin specific peptidase 32)
- WDR31 (WD repeat domain 31)
- XIAP (X-linked inhibitor of apoptosis)
- ZNF431 (zinc finger protein 431)

Weak evidence from HITS-CLIP, PMID 27418678 (2):
- POFUT4 (protein O-fucosyltransferase 4)
- RNF149 (ring finger protein 149)

Weak evidence from Microarray, PMID 22995316 (1):
ZDHHC14

Weak evidence from PAR-CLIP, HITS-CLIP, PMID 21572407 (2):
ACSL4, POP7

Weak evidence from PAR-CLIP, PMID 20371350 (18):
ABCD2, CCDC137, CDK2AP2, CEP43, DCUN1D3, DLC1, HPRT1, IGFBP5, KCNB1, MYLIP, NPTX1, PRRG4, RACGAP1, RNF11, RO60, ZBTB18, ZNF107, ZNF678

Weak evidence from PAR-CLIP, PMID 21572407 (53):
- WASL (WASP like actin nucleation promoting factor)
- SATB2 (SATB homeobox 2)
- CEP55 (centrosomal protein 55)
- RPF2 (ribosome production factor 2 homolog)
- VPS37A (VPS37A subunit of ESCRT-I)
- SMOC1 (SPARC related modular calcium binding 1)
- CHEK2 (checkpoint kinase 2)
- JMY (junction mediating and regulatory protein, p53 cofactor)
- WIPF2 (WAS/WASL interacting protein family member 2)
- RLIM (ring finger protein, LIM domain interacting)
- UBE2D2 (ubiquitin conjugating enzyme E2 D2)
- SFTPA1 (surfactant protein A1)
- PPP1R14C (protein phosphatase 1 regulatory inhibitor subunit 14C)
- SAMD8 (sterile alpha motif domain containing 8)
- MSMO1 (methylsterol monooxygenase 1)
- CBY1 (chibby 1, beta catenin antagonist)
- CERCAM (cerebral endothelial cell adhesion molecule)
- ZNF224 (zinc finger protein 224)
- USP13 (ubiquitin specific peptidase 13)
- LCLAT1 (lysocardiolipin acyltransferase 1)
- RBM43 (RNA binding motif protein 43)
- TSPAN3 (tetraspanin 3)
- MLEC (malectin)
- DAD1 (defender against cell death 1)
- MBNL3 (muscleblind like splicing regulator 3)
- BMP3 (bone morphogenetic protein 3)
- IPMK (inositol polyphosphate multikinase)
- ACBD5 (acyl-CoA binding domain containing 5)
- DEPDC1 (DEP domain containing 1)
- OTUD3 (OTU deubiquitinase 3)
- CHIC1 (cysteine rich hydrophobic domain 1)
- TRIM4 (tripartite motif containing 4)
- LIPA (lipase A, lysosomal acid type)
- HOXB3 (homeobox B3)
- AKIRIN2 (akirin 2)
- DYNC1LI2 (dynein cytoplasmic 1 light intermediate chain 2)
- TCF7L2 (transcription factor 7 like 2)
- ARHGEF26 (Rho guanine nucleotide exchange factor 26)
- RPS6KA5 (ribosomal protein S6 kinase A5)
- ASB16 (ankyrin repeat and SOCS box containing 16)
- CFL2 (cofilin 2)
- PURG (purine rich element binding protein G)
- HOXD11 (homeobox D11)
- MFF (mitochondrial fission factor)
- ZNF620 (zinc finger protein 620)
- CDC50A (cell division cycle 50 P4-ATPase accessory subunit A)
- GNPTAB (N-acetylglucosamine-1-phosphate transferase subunits alpha and beta)
- DAPK1 (death associated protein kinase 1)
- MAVS (mitochondrial antiviral signaling protein)
- CCT6A (chaperonin containing TCP1 subunit 6A)
- ZIC5 (Zic family zinc finger 5)
- ENPP4 (ectonucleotide pyrophosphatase/phosphodiesterase 4)
- MCC (MCC regulator of Wnt signaling pathway)

Weak evidence from PAR-CLIP, PMID 22012620 (20):
RFX7 RPRD2 CCND2 ERBIN PAFAH1B2 RAG1 PIGA KREMEN1 TRIM71 PEX13 SALL3 CUL3 HADHB DPYSL2 COX20 LEFTY1 SLC12A7 ADARB2 CLCN3 CLEC12B

Weak evidence from PAR-CLIP, PMID 22100165 (3):
CDADC1 UQCRB WNK3

Weak evidence from PAR-CLIP, PMID 22291592 (2):
- SNX5 (sorting nexin 5)
- NUS1 (NUS1 dehydrodolichyl diphosphate synthase subunit)

Weak evidence from PAR-CLIP, PMID 23446348 (28):
MTPN, RAN, RBM20, QKI, UBE2D3, PHF12, PARP1, VPS37B, CALM2, ZNF317, POLR1B, PPIG, ZNF711, ATP6V0D1, LZIC, NABP1, NCAPD2, LMLN, ZNF354B, UBN2, KLHL36, RFT1, UBBP4, ZNF154, SLC46A1,
RRAGD, CEP170, NIPA1

Weak evidence from PAR-CLIP, PMID 23592263 (47):
OSBP, MRPL52, HSPA8, ZNF800, STX16, HBP1, GMFB, EOGT, ELL2, GPRC5A, ANKRD50, ZFYVE26, ZNF24, G6PC1, TMOD3, KIF13A, FZD6, THRA, MMGT1, PXK, BTF3L4, PNRC1, SIK1, TNRC6A, SLC38A2,
ZFYVE9, SNTB1, TPP1, ATP6V1B2, PPP6R1, DLG5, MAP3K9, TNRC6B, SOX4, TAOK1, YY1, CAPRIN2, STX6, RPS27A, KLF6, FOXQ1, NKAPD1, MIGA2, TNFRSF10B, RAB14, UBB, ZBTB7B

Weak evidence from PAR-CLIP, PMID 24398324 (13):
- ZNF12 (zinc finger protein 12)
- POC1B-GALNT4 (POC1B-GALNT4 readthrough)
- STARD13 (StAR related lipid transfer domain containing 13)
- ESR1 (estrogen receptor 1)
- KIAA1191 (KIAA1191)
- TRIM37 (tripartite motif containing 37)
- CAMSAP2 (calmodulin regulated spectrin associated protein family member 2)
- PLEKHF2 (pleckstrin homology and FYVE domain containing 2)
- ZMAT3 (zinc finger matrin-type 3)
- GALNT4 (polypeptide N-acetylgalactosaminyltransferase 4)
- NRBF2 (nuclear receptor binding factor 2)
- TXNIP (thioredoxin interacting protein)
- MAPK1 (mitogen-activated protein kinase 1)

Weak evidence from PAR-CLIP, PMID 26701625 (7):
CSNK2A1, DCBLD2, EREG, FXR1, SEC16A, UBC, ZBTB7A

Weak evidence from PAR-CLIP, PMID 27292025 (13):
ORC1, ABCG8, MAPKAPK5, ARSA, PRPF38A, GPR161, QSOX1, ATP6V0E1, TIMM50, GPR75, GRSF1, SIGLEC9, IFITM1

Weak evidence from Sequencing, PAR-CLIP, PMID 20371350 (30):
- ARHGAP1 (Rho GTPase activating protein 1)
- ARHGAP12 (Rho GTPase activating protein 12)
- ATMIN (ATM interactor)
- BLCAP (BLCAP apoptosis inducing factor)
- BTBD3 (BTB domain containing 3)
- CLIP1 (CAP-Gly domain containing linker protein 1)
- CNOT4 (CCR4-NOT transcription complex subunit 4)
- ENPP5 (ectonucleotide pyrophosphatase/phosphodiesterase family member 5)
- GRB10 (growth factor receptor bound protein 10)
- KLHL21 (kelch like family member 21)
- LDLR (low density lipoprotein receptor): qRT-PCR, Western blot; PMID 26475357
- MAP7 (microtubule associated protein 7)
- MAPRE3 (microtubule associated protein RP/EB family member 3)
- MID1IP1 (MID1 interacting protein 1)
- NACC2 (NACC family member 2)
- PDRG1 (p53 and DNA damage regulated 1)
- PHAF1 (phagophore assembly factor 1)
- PPP1R15B (protein phosphatase 1 regulatory subunit 15B)
- PRKAA1 (protein kinase AMP-activated catalytic subunit alpha 1)
- PTPN4 (protein tyrosine phosphatase non-receptor type 4)
- RAB5B (RAB5B, member RAS oncogene family)
- SEC23B (SEC23 homolog B, COPII component)
- SECISBP2L (SECIS binding protein 2 like)
- SERINC3 (serine incorporator 3)
- SPART (spartin)
- SRSF2 (serine and arginine rich splicing factor 2)
- SUN2 (Sad1 and UNC84 domain containing 2)
- TGFBR2 (transforming growth factor beta receptor 2)
- TRPC3 (transient receptor potential cation channel subfamily C member 3)
- ZNF417 (zinc finger protein 417)

Weak evidence from Sequencing, PMID 20371350 (205):
- TMEM9B
- TRIP10
- PHF3
- SGTB
- PALS1
- SMCR8
- FYCO1
- SNAPIN
- ANKRD29
- TNFRSF21
- TENT2
- RPRD1B
- LPGAT1
- STRBP
- HARS1
- SESTD1
- FAT3
- AKAP11
- SYBU (syntabulin)
- ADARB1
- DCAF8
- HOXA5
- MAN1C1
- SMYD2
- PRNP
- HHEX
- RAP2C
- RAB34 (RAB34, member RAS oncogene family)
- VLDLR
- ZCCHC14
- AHR (aryl hydrocarbon receptor)
- CAPZB
- GRAMD1A
- SLC44A1
- RAB12 (RAB12, member RAS oncogene family)
- RNF145
- SCAMP2
- PXYLP1
- KCTD10
- EZH1
- HEG1
- RDH11
- MSANTD4
- ANKFY1
- ASF1A
- BAHD1
- CSNK1G1
- CNOT12
- ICMT
- PPP6R3
- PTP4A1
- IER3IP1
- STYX
- ZBTB8A
- TMEM109
- GAS1
- KLHL28
- TMEM127
- MTRFR
- TRIM2
- SH3BP5
- TAX1BP1
- SNX12
- F3
- TOM1L2
- NFIB
- SIX4
- MIDN
- SLC35D1
- BTBD10
- GPR137C
- MPHOSPH9
- NAA30
- TSG101
- LRP8
- CD2AP
- HIF1AN
- GPATCH8
- PRUNE2
- PDE3B
- HOXC8
- HABP4
- PTER
- SOCS4
- TRIM59
- NR3C1: qRT-PCR, Western blot; PMID 26475357
- SLAIN1
- DSTYK
- ZNF202
- LBR
- COX10
- AGO1
- CBFB
- LIMA1
- KMT5B
- TMEM168
- OTUD4
- MB21D2
- TCF4
- IKZF4
- RASSF1
- PPP6R2 (protein phosphatase 6 regulatory subunit 2)
- PAPOLA
- EFCAB14
- HSP90B1
- ARL1 (ARF like GTPase 1)
- MKRN2
- FBXO28
- ASB6
- GFOD1
- TOLLIP
- CNOT6
- KANSL1
- RSRP1
- SLC10A3
- MTMR9
- ZNF264 (zinc finger protein 264)
- BTG3
- GNB5
- BRWD1
- C3orf38 (chromosome 3 open reading frame 38)
- MBNL1
- UBXN2A
- ARL6IP1
- GPATCH2
- GOPC
- RAB5A
- WEE1
- E2F1 (E2F transcription factor 1)
- TES
- VCPKMT
- ADAR (adenosine deaminase RNA specific)
- ARCN1
- KBTBD2
- NDEL1
- ATE1
- NR2C2AP
- SEL1L3
- EGR2
- NIBAN1
- ARRDC3
- CRY2
- RB1
- FOXJ3
- ZNF567
- HNRNPUL1
- THOP1
- JARID2
- ATP6V1C1
- KCTD20
- RPA2
- SLC5A3
- ARID4B
- PPP1R9A (protein phosphatase 1 regulatory subunit 9A)
- PSMD9
- RAB1B (RAB1B, member RAS oncogene family)
- KLF9
- RASSF8
- PSAP
- CDK19
- HCCS
- DUSP8
- SLMAP
- EGLN3
- CPPED1
- CKAP5
- PDZD11
- KIAA1549
- STK11
- RNF41
- DYNLL2
- SAMTOR
- MTMR4
- EPC1
- HIVEP2
- SGMS1
- BNIP2
- PDZD8
- DDX5
- ACVR1
- SPOPL
- NIN
- DDX6
- PBXIP1
- PTPRG
- ZNF217
- MIMS1
- KLF11
- WDR33
- POGK
- SFXN5
- EPHA4
- NCKAP5
- KMT2D
- ANKRD52
- SRSF7
- GLE1 (GLE1 RNA export mediator)
- FBXL5
- UQCRQ
- KATNAL1 (katanin catalytic subunit A1 like 1)
- POGZ (pogo transposable element derived with ZNF domain)
- SPATA2
- MREG
- SON
- SH3PXD2A
